Tetradecanoylphorbol Acetate
Mesocricetus auratus, Comparative Toxicogenomics Database, MeSH D013755

Tetradecanoylphorbol Acetate results in increased phosphorylation of protein:
- ADRA1B (PMID 10683197)

Tetradecanoylphorbol Acetate results in increased expression of protein:
- BCL2 (PMID 10221278)

Tetradecanoylphorbol Acetate results in increased activity of protein:
- ODC1 (PMID 9395224)

Interactions in context:
- 2-methoxyacetaldehyde promotes the reaction [Tetradecanoylphorbol Acetate results in increased expression of BCL2 protein] (PMID 10221278)
- 2-methoxyacetaldehyde promotes the reaction [Tetradecanoylphorbol Acetate results in increased expression of and results in increased activity of ODC1 protein] (PMID 10221278)
- Benzo(a)pyrene promotes the reaction [Tetradecanoylphorbol Acetate results in increased activity of ODC1 protein] (PMID 9395224)
- Diethylhexyl Phthalate promotes the reaction [Tetradecanoylphorbol Acetate results in increased activity of ODC1 protein] (PMID 9395224)
- Tetradecanoylphorbol Acetate results in increased expression of and results in increased activity of ODC1 protein (PMID 10221278)
